Compound: (S)-ACPA
KEGG compound C13673
Also called: (S)-2-Amino-3-(3-carboxy-5-methyl-4-isoxazolyl)porionic acid

Properties:
* Formula: C8H10N2O5
* Exact mass: 214.059
* Mol weight: 214.1754

Cross-references:
* PubChem: 586265
* ChEBI: 34017
* NIKKAJI: J762.034I
